RHEA:34335: 2 reduced [adrenodoxin] + cholesterol + O2 + 2 H(+) = (22R)-hydroxycholesterol + 2 oxidized [adrenodoxin] + H2O

Participants:
- 2 x reduced [adrenodoxin]: GENERIC:9998; reactive part [2Fe-2S](1+) (CHEBI:33738)
- 2 x H(+) [hydron]: CHEBI:15378; formula H, charge 1; SMILES [H+]
- cholesterol: CHEBI:16113; formula C27H46O, charge 0; SMILES CC(C)CCC[C@@H](C)[C@H]1CC[C@H]2[C@@H]3CC=C4C[C@@H](O)CC[C@]4(C)[C@H]3CC[C@]12C
- O2 [dioxygen]: CHEBI:15379; formula O2, charge 0; SMILES O=O
- (22R)-hydroxycholesterol [(22R)-22-hydroxycholesterol]: CHEBI:67237; formula C27H46O2, charge 0; SMILES CC(C)CC[C@@H](O)[C@@H](C)[C@H]1CC[C@H]2[C@@H]3CC=C4C[C@@H](O)CC[C@]4(C)[C@H]3CC[C@]12C
- H2O [water]: CHEBI:15377; formula H2O, charge 0; SMILES O
- 2 x oxidized [adrenodoxin]: GENERIC:9999; reactive part [2Fe-2S](2+) (CHEBI:33737)
Reaction SMILES (left to right): S1[Fe]S[Fe+]1.S1[Fe]S[Fe+]1.[H][C@@]12C/C=C3/C[C@@H](O)CC[C@]3(C)[C@@]1([H])CC[C@@]1(C)[C@@]2([H])CC[C@]1([H])[C@H](C)CCCC(C)C.O=O.[H+].[H+]>>[H][C@@]12C/C=C3/C[C@@H](O)CC[C@]3(C)[C@@]1([H])CC[C@@]1(C)[C@@]2([H])CC[C@]1([H])[C@H](C)[C@H](O)CCC(C)C.S1[Fe+]S[Fe+]1.S1[Fe+]S[Fe+]1.[H]O[H]
Status: approved, chemically balanced.
Cross-references: MetaCyc RXN-7875; KEGG R02723
Comment: RHEA:34335 part of RHEA:35739

Enzymes curated in Swiss-Prot (11 proteins, 11 organisms):
- Bos taurus (Bovine): CYP11A1, Cholesterol side-chain cleavage enzyme, mitochondrial (P00189; physiological direction left-to-right; experimental; PMID:11412116)
- Homo sapiens (Human): CYP11A1, Cholesterol side-chain cleavage enzyme, mitochondrial (P05108; physiological direction left-to-right; experimental; PMID:21636783)
- Capra hircus (Goat): CYP11A1, Cholesterol side-chain cleavage enzyme, mitochondrial (P79153; physiological direction left-to-right; by similarity)
- Equus caballus (Horse): CYP11A1, Cholesterol side-chain cleavage enzyme, mitochondrial (O46515; physiological direction left-to-right; by similarity)
- Macaca fascicularis (Crab-eating macaque) (Cynomolgus monkey): CYP11A1, Cholesterol side-chain cleavage enzyme, mitochondrial (Q2XV99; physiological direction left-to-right; by similarity)
- Mesocricetus auratus (Golden hamster): CYP11A1, Cholesterol side-chain cleavage enzyme, mitochondrial (Q9EPT4; physiological direction left-to-right; by similarity)
- Mus musculus (Mouse): Cyp11a1, Cholesterol side-chain cleavage enzyme, mitochondrial (Q9QZ82; physiological direction left-to-right; by similarity)
- Oryctolagus cuniculus (Rabbit): CYP11A1, Cholesterol side-chain cleavage enzyme, mitochondrial (Q28827; physiological direction left-to-right; by similarity)
- Ovis aries (Sheep): CYP11A1, Cholesterol side-chain cleavage enzyme, mitochondrial (P79202; physiological direction left-to-right; by similarity)
- Rattus norvegicus (Rat): Cyp11a1, Cholesterol side-chain cleavage enzyme, mitochondrial (P14137; physiological direction left-to-right; by similarity)
- Sus scrofa (Pig): CYP11A1, Cholesterol side-chain cleavage enzyme, mitochondrial (P10612; physiological direction left-to-right; by similarity)

Literature: PMID:21159775, PMID:21636783, PMID:1238395, PMID:3011431, PMID:7217084
